Caption: Differently expressed genes (DEGs) viewed globally, which are involved in biotic attack responding pathways. DEGs were chosen for the metabolic pathway analysis using MapMan software. Different colors of boxes indicate the Log2 of the expression ratio of DEGs genes. Totals of 206, 98 and 81 DEGs were enriched in “signalling”, “secondary metabolism”, and “cell wall” pathways, most of these genes are upregulated.
Paper: Comparative Transcriptome Analysis Identifies Key Defense Genes and Mechanisms in Mulberry (Morus alba) Leaves against Silkworms (Bombyx mori). Xuejie Zhang, et al. Int J Mol Sci. 2022 Nov;23(21):13519. PMC9656888, F4
Pathway figure: Comparative Transcriptome Analysis Identifies Key Defense Genes and Mechanisms in Mulberry (Morus alba) Leaves against Silkworms (Bombyx mori)
